# malonyl-CoA/methylmalonyl-CoA synthetase
KEGG ortholog K18661
Symbol: matB
EC: 6.2.1.76, 6.2.1.-

Reactions catalysed
  Methylmalonate + CoA + ATP <=> (R)-Methylmalonyl-CoA + AMP + Diphosphate (R03383)

Pathways
  Valine, leucine and isoleucine degradation (map00280)
  Metabolic pathways (map01100)

Functional classification
  Enzymes > 6. Ligases > 6.2  Forming carbon-sulfur bonds > 6.2.1  Acid-thiol ligases > 6.2.1.76  malonate---CoA ligase

Cross-references
  COG: COG0318
  GO: 0090409

References
  An JH and Kim YS. A gene cluster encoding malonyl-CoA decarboxylase (MatA), malonyl-CoA synthetase (MatB) and a putative dicarboxylate carrier protein (MatC) in Rhizobium trifolii--cloning, sequencing, and expression of the enzymes in Escherichia coli. Eur J Biochem 257:395-402 (1998) PMID:9826185
  Crosby HA et al. Structure-guided expansion of the substrate range of methylmalonyl coenzyme A synthetase (MatB) of Rhodopseudomonas palustris. Appl Environ Microbiol 78:6619-29 (2012) doi:10.1128/AEM.01733-12
  Hughes AJ and Keatinge-Clay A. Enzymatic extender unit generation for in vitro polyketide synthase reactions: structural and functional showcasing of Streptomyces coelicolor MatB. Chem Biol 18:165-76 (2011) doi:10.1016/j.chembiol.2010.12.014
